Pathway figure: Schematic of signaling events involved in Tat-induced changes in NMDARs
Paper: NMDARs Adapt to Neurotoxic HIV Protein Tat Downstream of a GluN2A–Ubiquitin Ligase Signaling Pathway. Matthew V. Green, et al. J Neurosci. 2016 Dec 14;36(50):12640-12649. PMC5157108, F7

Caption: Schematic of signaling events involved in Tat-induced changes in NMDARs. Schematic shows the hypothesized changes in NMDAR function during exposure to HIV-1 Tat. At baseline (A), NMDAR-mediated Ca2+signaling and synaptic number are at homeostasis. After exposure to Tat (B), Tat is internalized via the LRP receptor and induces potentiation of Ca2+-influx through NMDARs via a Src-dependent phosphorylation of both GluN2A and GluN2B-containing NMDARs. Prolonged potentiation (C) of GluN2A-containing NMDARs leads to an adapted state via an Akt-Mdm2 signaling pathway that is dependent on protein translation. The adapted state (D) contains fewer synapses and Ca2+ influx has adapted in remaining spines.
